The Mitochondrial Outer Membrane Protein-14 (Om14) Family (TC 9.B.235)
============================================================

Transporter Classification Database family. Class 9: Incompletely Characterized Transport Systems; subclass 9.B: Putative transport proteins. 9 transport systems.

9.B.235.1.1  Functionally uncharacterized mitochondrial outer membrane protein, Om14, of 134 aas and 3 TMSs (Burri et al. 2006).
Example: Om14 of Saccharomyces cerevisiae
Protein: OM14 (P38325) - Mitochondrial outer membrane protein OM14 - Saccharomyces cerevisiae (strain ATCC 204508 / S288c) (Baker's yeast) - 2 TMS - Mitochondrion outer membrane / Multi-pass membrane protein

9.B.235.1.2  Om14 of 160 aas and 3 TMSs.
Example: Om14 of Lachancea thermotolerans (Yeast) (Kluyveromyces thermotolerans)
Protein: C5E2M9 - KLTH0H06270p - Lachancea thermotolerans (strain ATCC 56472 / CBS 6340 / NRRL Y-8284) (Yeast) - 2 TMS

9.B.235.1.3  Om14 of 173 aas and 3 TMSs.
Example: Om14 of Kluyveromyces marxianus
Protein: W0T529 - Mitochondrial outer membrane protein OM14 - Kluyveromyces marxianus DMKU3-1042 - 3 TMS

9.B.235.1.4  Om14 of 189 aas and 3 TMSs.
Example: Om14 of Cyberlindnera fabianii
Protein: CDR38965.1 - CYFA0S02e09626g1_1 - Cyberlindnera fabianii - 2 TMS

9.B.235.1.5  Om14 of 178 aas and 3 TMSs.
Example: Om14 of Hyphopichia burtonii
Protein: XP_020076073.1 - hypothetical protein HYPBUDRAFT_6303 - Hyphopichia burtonii NRRL Y-1933 - 2 TMS

9.B.235.1.6  Om14 of 182 aas and 3 TMSs.
Example: Om14 of Pichia sorbitophila (Hybrid yeast)
Protein: G8YKR2 - Piso0_001422 protein - Pichia sorbitophila (strain ATCC MYA-4447 / BCRC 22081 / CBS 7064 / NBRC 10061 / NRRL Y-12695) (Hybrid yeast) - 2 TMS

9.B.235.1.7  Om14 of 152 aas and 3 TMSs.
Example: Om14 of Yarrowia lipolytica (Yeast) (Candida lipolytica)
Protein: Q6C5W8 - YALI0E14487p - Yarrowia lipolytica (strain CLIB 122 / E 150) (Yeast) - 2 TMS

9.B.235.1.8  Om14 of 176 aas and 2 TMSs.
Example: Om14 of Talaromyces stipitatus (Penicillium stipitatum)
Protein: B8MIR9 - Uncharacterized protein - Talaromyces stipitatus (strain ATCC 10500 / CBS 375.48 / QM 6759 / NRRL 1006) - 2 TMS

9.B.235.1.9  Uncharacterized protein of 180 aas and 2 or 3 C-terminal TMSs.
Example: UP of Malassezia pachydermatis
Protein: XP_017991785.1 - hypothetical protein Malapachy_3884 - Malassezia pachydermatis - 2 TMS